Lipoprotein biosynthesis (signal peptide cleavage) in Rickettsia felis (strain ATCC VR-1525 / URRWXCal2) (Rickettsia azadi)

Class: Protein modification

Member: Lipoprotein signal peptidase, gene lspA (RF_0632), UniProt Q4ULU0, EC 3.4.23.36
  Release of signal peptides from bacterial membrane prolipoproteins. Hydrolyzes -Xaa-Yaa-Zaa-|-(S,diacylglyceryl)Cys-, in which Xaa is hydrophobic (preferably Leu), and Yaa (Ala or Ser) and Zaa (Gly or Ala) have small, neutral side chains.
  Location: Cell inner membrane; Multi-pass membrane protein
  Evidence for the pathway: by sequence model
